Organism: Klebsiella variicola (strain 342) (Klebsiella pneumoniae)

Member: Undecaprenyl phosphate-alpha-4-amino-4-deoxy-L-arabinose arabinosyl transferase, gene arnT (KPK_0270), UniProt B5XTL1, EC 2.4.2.43
  4-amino-4-deoxy-alpha-L-arabinopyranosyl di-trans,octa-cis-undecaprenyl phosphate + lipid IVA = lipid IIA + di-trans,octa-cis-undecaprenyl phosphate.
  Location: Cell inner membrane; Multi-pass membrane protein
  Evidence for the pathway: by sequence model

Pathway: 4-amino-4-deoxy-beta-L-arabinose-lipid A biosynthesis (lipopolysaccharide metabolism) in Klebsiella variicola (strain 342) (Klebsiella pneumoniae).
